Regulon: CPAR2_501290 regulon (part 2 of 2)
Species: Candida parapsilosis CDC317
Database: YEASTRACT+
Systematic name: CPAR2_501290
Targets: 3254 genes: 0 with DNA binding evidence, 3254 with expression evidence, 0 with both
Sign: positive means that the factor raises the gene's expression

CPAR2_100810, CPAR2_100820, CPAR2_100830, CPAR2_101020, CPAR2_101030, CPAR2_101040, CPAR2_101050, CPAR2_101060, CPAR2_101080, CPAR2_101190, CPAR2_101200, CPAR2_101230, CPAR2_101250, CPAR2_101260, CPAR2_101280, CPAR2_101350, CPAR2_101370, CPAR2_101400, CPAR2_101420, CPAR2_101440, CPAR2_101450, CPAR2_101510, CPAR2_101520, CPAR2_101530, CPAR2_101540,
CPAR2_101560, CPAR2_101660, CPAR2_101690, CPAR2_101730, CPAR2_101760, CPAR2_101800, CPAR2_101830, CPAR2_101860, CPAR2_101890, CPAR2_101900, CPAR2_101940, CPAR2_101990, CPAR2_102020, CPAR2_102040, CPAR2_102140, CPAR2_102180, CPAR2_102190, CPAR2_102200, CPAR2_102220, CPAR2_102230, CPAR2_102290, CPAR2_102320, CPAR2_102480, CPAR2_102490, CPAR2_102550,
CPAR2_102560, CPAR2_102590, SAP9, CPAR2_102780, CPAR2_102830, CPAR2_102850, CPAR2_102920, CPAR2_102960, CPAR2_102980, CPAR2_103020, CPAR2_103060, CPAR2_103070, CPAR2_103130, CPAR2_103160, CPAR2_103190, CPAR2_103260, CPAR2_103270, CPAR2_103300, CPAR2_103370, CPAR2_103430, CPAR2_103440, CPAR2_103560, CPAR2_103600, CPAR2_103620, CPAR2_103640,
CPAR2_103660, CPAR2_103670, CPAR2_103690, CPAR2_103700, CPAR2_104000, CPAR2_104080, CPAR2_104120, CPAR2_104170, CPAR2_104180, CPAR2_104220, CPAR2_104240, CPAR2_104260, CPAR2_104280, CPAR2_104300, CPAR2_104320, CPAR2_104330, CPAR2_104370, CPAR2_104390, CPAR2_104420, CPAR2_104430, CPAR2_104480, CPAR2_104590, CPAR2_104620, CPAR2_104630, CPAR2_104670,
CPAR2_104680, CPAR2_104820, CPAR2_104860, CPAR2_104880, CPAR2_104980, CPAR2_104990, CPAR2_105000, CPAR2_105010, CPAR2_105060, CPAR2_105120, CPAR2_105140, CPAR2_105150, CPAR2_105200, CPAR2_105210, CPAR2_105240, CPAR2_105300, CPAR2_105380, CPAR2_105390, CPAR2_105400, CPAR2_105410, CPAR2_105450, CPAR2_105470, CPAR2_105480, CPAR2_105510, CPAR2_105540,
CPAR2_105560, CPAR2_105580, CPAR2_105650, CPAR2_105680, CPAR2_105710, CPAR2_105730, CPAR2_105880, CPAR2_105890, CPAR2_105970, CPAR2_105990, CPAR2_106010, CPAR2_106015, CPAR2_106080, CPAR2_106180, CPAR2_106200, CPAR2_106270, CPAR2_106340, CPAR2_106360, CPAR2_106370, FKS1, CPAR2_106410, CPAR2_106500, CPAR2_106530, CPAR2_106550, CPAR2_106560,
CPAR2_106640, CPAR2_106660, CPAR2_106670, CPAR2_106680, CPAR2_106690, CPAR2_106700, CPAR2_106710, CPAR2_106720, CPAR2_106910, CPAR2_106970, CPAR2_106980, CPAR2_106990, CPAR2_107000, CPAR2_107010, CPAR2_107020, CPAR2_107070, CPAR2_107120, CPAR2_107130, CPAR2_107190, CPAR2_107210, CPAR2_107230, CPAR2_107280, CPAR2_107300, CPAR2_107320, CPAR2_107330,
CPAR2_107340, CPAR2_107350, CPAR2_107380, CPAR2_107390, CPAR2_107410, CPAR2_107420, CPAR2_107450, CPAR2_107500, CPAR2_107510, CPAR2_107560, CPAR2_107570, CPAR2_107580, CPAR2_107610, CPAR2_107680, CPAR2_107740, CPAR2_107750, CPAR2_107790, CPAR2_107880, CPAR2_107940, CPAR2_108030, CPAR2_108050, CPAR2_108060, CPAR2_108070, CPAR2_108180, CPAR2_108200,
CPAR2_108210, CPAR2_108240, CPAR2_108260, CPAR2_108270, CPAR2_108280, CPAR2_108300, CPAR2_108340, CPAR2_108410, CPAR2_108480, CPAR2_108490, CPAR2_108540, CPAR2_108570, CPAR2_108600, CPAR2_108660, CPAR2_108710, CPAR2_108800, CPAR2_108810, CPAR2_108820, CPAR2_108830, CPAR2_108840, CPAR2_108850, CPAR2_108860, CPAR2_108880, CPAR2_108920, CPAR2_108970,
CPAR2_108980, CPAR2_109050, CPAR2_109180, CPAR2_109200, CPAR2_109270, CPAR2_109390, CPAR2_109410, CPAR2_109440, CPAR2_109450, CPAR2_109470, CPAR2_109490, CPAR2_109570, CPAR2_109580, CPAR2_109590, CPAR2_109630, CPAR2_109640, CPAR2_109650, CPAR2_109680, CPAR2_109690, CPAR2_109750, CPAR2_109760, CPAR2_109770, CPAR2_109780, CPAR2_109790, CPAR2_109810,
CPAR2_109840, CPAR2_109850, CPAR2_109900, CPAR2_109930, CPAR2_109950, CPAR2_109970, CPAR2_109990, CPAR2_110020, CPAR2_110040, CPAR2_110060, CPAR2_110120, CPAR2_110130, CPAR2_110160, CPAR2_110210, CPAR2_110240, CPAR2_110260, CPAR2_110270, CPAR2_110290, CPAR2_110310, CPAR2_110380, CPAR2_110390, CPAR2_110400, CPAR2_110430, CPAR2_110440, CPAR2_110480,
CPAR2_110490, CPAR2_200010, CPAR2_200020, CPAR2_200150, CPAR2_200200, CPAR2_200220, CPAR2_200380, CPAR2_200400, CPAR2_200520, CPAR2_200550, CPAR2_200600, CPAR2_200620, CPAR2_200640, CPAR2_200660, CPAR2_200760, CPAR2_200830, CPAR2_200880, CPAR2_200920, CPAR2_200930, CPAR2_200960, CPAR2_200970, CPAR2_200980, CPAR2_200990, CPAR2_201040, CPAR2_201120,
CPAR2_201220, CPAR2_201300, CPAR2_201310, CPAR2_201330, CPAR2_201340, CPAR2_201420, CPAR2_201440, CPAR2_201530, CPAR2_201560, CPAR2_201600, CPAR2_201660, CPAR2_201670, CPAR2_201700, CPAR2_201750, CPAR2_201810, CPAR2_201830, CPAR2_201870, CPAR2_201920, CPAR2_201940, CPAR2_201970, CPAR2_202000, CPAR2_202070, CPAR2_202100, CPAR2_202130, CPAR2_202220,
CPAR2_202230, CPAR2_202270, CPAR2_202280, CPAR2_202300, CPAR2_202310, CPAR2_202320, CPAR2_202380, CPAR2_202390, CPAR2_202400, CPAR2_202410, CPAR2_202420, CPAR2_202450, CPAR2_202460, CPAR2_202490, CPAR2_202560, CPAR2_202570, CPAR2_202580, CPAR2_202750, CPAR2_202790, CPAR2_202800, CPAR2_202810, CPAR2_202850, CPAR2_202910, CPAR2_202930, CPAR2_202940,
CPAR2_202950, CPAR2_202980, CPAR2_203010, CPAR2_203060, CPAR2_203090, CPAR2_203130, CPAR2_203150, CPAR2_203160, CPAR2_203200, CPAR2_203210, CPAR2_203250, CPAR2_203270, CPAR2_203340, CPAR2_203360, CPAR2_203380, CPAR2_203450, CPAR2_203500, CPAR2_203540, CPAR2_203550, CPAR2_203560, CPAR2_203570, CPAR2_203580, CPAR2_203630, CPAR2_203640, CPAR2_203670,
CPAR2_203720, CPAR2_203750, CPAR2_203780, CPAR2_203810, CPAR2_203830, CPAR2_203890, CPAR2_203940, CPAR2_203950, CPAR2_203970, CPAR2_203980, CPAR2_204000, CPAR2_204050, CPAR2_204070, CPAR2_204110, CPAR2_204120, CPAR2_204130.1, CPAR2_204160, CPAR2_204200, CPAR2_204210, CPAR2_204220, CPAR2_204320, CPAR2_204350, CPAR2_204450, CPAR2_204500, CPAR2_204520,
CPAR2_204530, CPAR2_204540, CPAR2_204620, CPAR2_204650, CPAR2_204690, CPAR2_204700, CPAR2_204760, CPAR2_204790, CPAR2_204820, HBT2, CPAR2_204850, CPAR2_204940, CPAR2_204950, CPAR2_204970, CPAR2_204980, CPAR2_205060, CPAR2_205120, CPAR2_205130, CPAR2_205220, CPAR2_205240, CPAR2_205290, CPAR2_205330, CPAR2_205410, CPAR2_205420, CPAR2_205510,
CPAR2_205620, CPAR2_205650, CPAR2_205670, CPAR2_205750, CPAR2_205770, CPAR2_205800, CPAR2_205810, CPAR2_205890, CPAR2_205920, CPAR2_205930, CPAR2_205980, CPAR2_206060, CPAR2_206080, CPAR2_206120, CPAR2_206170, CPAR2_206190, CPAR2_206210, CPAR2_206270, CPAR2_206340, CPAR2_206380, CPAR2_206400, CPAR2_206430, CPAR2_206450, CPAR2_206460, CPAR2_206520,
CPAR2_206540, CPAR2_206550, CPAR2_206590, CPAR2_206710, CPAR2_206730, CPAR2_206740, CPAR2_206790, CPAR2_206820, CPAR2_206850, CPAR2_206870, CPAR2_206880, CPAR2_206970, CPAR2_206990, CPAR2_207000, CPAR2_207030, CPAR2_207040, CPAR2_207090, CPAR2_207100, CPAR2_207110, CPAR2_207120, CPAR2_207130, CPAR2_207250, CPAR2_207260, CPAR2_207330, CPAR2_207360,
CPAR2_207370, CPAR2_207430, CPAR2_207440, CPAR2_207490, CPAR2_207500, CPAR2_207510, CPAR2_207580, CPAR2_207640, CPAR2_207660.1, CPAR2_207670, CPAR2_207690, CPAR2_207700, CPAR2_207720, CPAR2_207770, CPAR2_207780, CPAR2_207800, CPAR2_207840, CPAR2_207900, CPAR2_207920, CPAR2_207940, CPAR2_207970, CPAR2_208080, CPAR2_208140, CPAR2_208150, CPAR2_208160,
CPAR2_208190, CPAR2_208210, CPAR2_208260, CPAR2_208280, CPAR2_208300, CPAR2_208320, CPAR2_208350, CPAR2_208560, CPAR2_208610, CPAR2_208640, CPAR2_208670, CPAR2_208690, CPAR2_208710, PUT3, CPAR2_208830, CPAR2_208840, CPAR2_208860, CPAR2_208870, CPAR2_208890, CPAR2_208900, CPAR2_208920, CPAR2_208960, CPAR2_208990, CPAR2_209000, CPAR2_209020,
CPAR2_209060, CPAR2_209070, CPAR2_209150, CPAR2_209160, CPAR2_209240, CPAR2_209350, CPAR2_209370, CPAR2_209390, GWT1, CPAR2_209500, CPAR2_209600, CPAR2_209640, CPAR2_209660, CPAR2_209680, CPAR2_209690, CPAR2_209780, CPAR2_209800, CPAR2_209810, CPAR2_209820, CPAR2_209830, CPAR2_209850, CPAR2_209860, CPAR2_209890, CPAR2_209900, CPAR2_209950,
CPAR2_209960, CPAR2_209970, CPAR2_210150, CPAR2_210160, CPAR2_210170, CPAR2_210260, CPAR2_210270, CPAR2_210280, CPAR2_210290, CPAR2_210300, CPAR2_210330, CPAR2_210420, CPAR2_210430, CPAR2_210460, CPAR2_210520, CPAR2_210560, CPAR2_210590, CPAR2_210620, CPAR2_210660, CPAR2_210690, CPAR2_210700, CPAR2_210720, CPAR2_210850, CPAR2_210880, CPAR2_210890,
CPAR2_210920, CPAR2_210930, CPAR2_211040, CPAR2_211050, CPAR2_211090, CPAR2_211110, CPAR2_211120, CPAR2_211130, CPAR2_211150, CPAR2_211160, CPAR2_211190, CPAR2_211340, CPAR2_211350, CPAR2_211380, CPAR2_211400, CPAR2_211420, CPAR2_211430, CPAR2_211460, CPAR2_211500, CPAR2_211530, CPAR2_211540, CPAR2_211600, CPAR2_211650, CPAR2_211660, CPAR2_211680,
CPAR2_211690, CPAR2_211710, CPAR2_211750, CPAR2_211790, CPAR2_211830, CPAR2_211840, CPAR2_211860, CPAR2_211870, CPAR2_211880, CPAR2_211920, CPAR2_211960, CPAR2_211990, CPAR2_212000, CPAR2_212010, CPAR2_212110, CPAR2_212130, CPAR2_212160, CPAR2_212180, CPAR2_212190, CPAR2_212200, CPAR2_212220, CPAR2_212230, CPAR2_212290, CPAR2_212330, CPAR2_212340,
CPAR2_212370, CPAR2_212410, CPAR2_212430, CPAR2_212460, CPAR2_212560, CPAR2_212600, CPAR2_212620, CPAR2_212670, CPAR2_212750, CPAR2_212770, CPAR2_212780, CPAR2_212850, CPAR2_212890, CPAR2_212940, CPAR2_213020, CPAR2_213100, CPAR2_213310, CPAR2_213320, CPAR2_213420, CPAR2_213440, CPAR2_213490, CPAR2_213540, CPAR2_213570, NDT80, CPAR2_213650,
CPAR2_213680, CPAR2_213800, CPAR2_213810, CPAR2_213820, CPAR2_213840, CPAR2_213900, CPAR2_213950, CPAR2_214010, CPAR2_214030, CPAR2_214040, CPAR2_214050, CPAR2_214070, CPAR2_300020, CPAR2_300180, CPAR2_300200, CPAR2_300210, CPAR2_300250, CPAR2_300280, CPAR2_300290, CPAR2_300300, CPAR2_300340, CPAR2_300380, CPAR2_300390, CPAR2_300440, CPAR2_300510,
CPAR2_300520, CPAR2_300560, CPAR2_300570, CPAR2_300590, CPAR2_300600, CPAR2_300610, CPAR2_300680, CPAR2_300710, CPAR2_300750, CPAR2_300760, CPAR2_300800, CPAR2_300810, CPAR2_300830, CPAR2_300840, CPAR2_300850, CPAR2_300950, CPAR2_301030, CPAR2_301060, CPAR2_301130, CPAR2_301160, CPAR2_301170, CPAR2_301180, CPAR2_301200, CPAR2_301220, CPAR2_301300,
CPAR2_301320, CPAR2_301350, CPAR2_301390, CPAR2_301440, CPAR2_301460, CPAR2_301470, CPAR2_301530, CPAR2_301550, CPAR2_301640, CPAR2_301670, CPAR2_301680, CPAR2_301690, CPAR2_301730, CPAR2_301740, CPAR2_301750, CPAR2_301780, CPAR2_301790, CPAR2_301810, CPAR2_301860, CPAR2_301870, CPAR2_301900, CPAR2_301910, CPAR2_301920, CPAR2_301930, CPAR2_301970,
CPAR2_302060, PHR1, CPAR2_302160, CPAR2_302190, CPAR2_302230, CPAR2_302350, CPAR2_302370, CPAR2_302490, CPAR2_302560, CPAR2_302610, CPAR2_302660, CPAR2_302690, CPAR2_302730, CPAR2_302810, CPAR2_302820, CPAR2_302860, CPAR2_302900, CPAR2_302910, CPAR2_303080, CPAR2_303090, CPAR2_303100, CPAR2_303150, CPAR2_303210, CPAR2_303220, CPAR2_303230,
CPAR2_303370, CPAR2_303390, CPAR2_303420, CPAR2_303430, CPAR2_303440, CPAR2_303470, CPAR2_303500, CPAR2_303520, CPAR2_303570, CPAR2_303620, CPAR2_303630, CPAR2_303660, CPAR2_303690, CPAR2_303710, CPAR2_303760, CPAR2_303810, CPAR2_303870, CPAR2_303930, CPAR2_303950, CPAR2_303980, CPAR2_304010, CPAR2_304020, CPAR2_304030, CPAR2_304040, CPAR2_304150,
CPAR2_304180, CPAR2_304200, CPAR2_304250, CPAR2_304300, CPAR2_304310, CPAR2_304340, CPAR2_400010, CPAR2_400030, CPAR2_400050, CPAR2_400120, CPAR2_400150, CPAR2_400160, CPAR2_400170, CPAR2_400210, CPAR2_400220, CPAR2_400240, CPAR2_400280, CPAR2_400330, CPAR2_400440, CPAR2_400530, CPAR2_400630, CPAR2_400660, CPAR2_400680, CPAR2_400700, CPAR2_400720,
CPAR2_400770, CPAR2_400790, CPAR2_400820, CPAR2_400880, PGA53, CPAR2_400920, CPAR2_400940, CPAR2_400950, CPAR2_401040, CPAR2_401070, CPAR2_401080, CPAR2_401150, CPAR2_401160, CPAR2_401180, CPAR2_401190, CPAR2_401200, CPAR2_401290, CPAR2_401330, CPAR2_401360, CPAR2_401380, CPAR2_401400, CPAR2_401440, CPAR2_401450, CPAR2_401480, CPAR2_401490,
CPAR2_401520, CPAR2_401560, CPAR2_401570, CPAR2_401580, CPAR2_401610, CPAR2_401650, CPAR2_401660, CPAR2_401740, CPAR2_401790, CPAR2_401800, CPAR2_401810, CPAR2_401830, CPAR2_401840, CPAR2_401850, CPAR2_401860, CPAR2_401870, CPAR2_401880, CPAR2_401885, CPAR2_401970, CPAR2_401980, CPAR2_401990, CPAR2_402040, CPAR2_402060, CPAR2_402090, CPAR2_402140,
CPAR2_402230, CPAR2_402250, CPAR2_402260, CPAR2_402330, CPAR2_402410, CPAR2_402480, CPAR2_402490, CPAR2_402660, CPAR2_402730, CPAR2_402750, CPAR2_402800, CPAR2_402810, CPAR2_402840, CPAR2_402930, CPAR2_402970, CPAR2_402980, CPAR2_403010, CPAR2_403140, CPAR2_403150, CPAR2_403190, CPAR2_403210, CPAR2_403220, CPAR2_403320, CPAR2_403330, CPAR2_403400,
CPAR2_403540, CPAR2_403560, CPAR2_403570, CPAR2_403600, CPAR2_403610, CPAR2_403630, CPAR2_403650, CPAR2_403680, CPAR2_403710, CPAR2_403800, CPAR2_403810, CPAR2_403820, CPAR2_403870, CPAR2_403880, CPAR2_403920, CPAR2_403930, CPAR2_403950, CPAR2_403980, CPAR2_404000, CPAR2_404020, CPAR2_404050, CPAR2_404080, CPAR2_404090, CPAR2_404110, CPAR2_404120,
CPAR2_404130, CPAR2_404140, CPAR2_404170, CPAR2_404190, CPAR2_404210, CPAR2_404220, CPAR2_404230, CPAR2_404300, CPAR2_404330, CPAR2_404390, CPAR2_404460, CPAR2_404470, CPAR2_404490, CPAR2_404500, CPAR2_404550, CPAR2_404590, CPAR2_404660, CPAR2_404680, CPAR2_404710, CPAR2_404720, CPAR2_404740, CPAR2_404750, CPAR2_404760, ALS6, ALS7,
CPAR2_404810, CPAR2_404850, CPAR2_404910, CPAR2_404920, CPAR2_404960, CPAR2_404980, CPAR2_405050, CPAR2_405140, CPAR2_405160, CPAR2_405190, CPAR2_405200, CPAR2_405240, CPAR2_405270, CPAR2_405280, CPAR2_405310, CPAR2_405320, CPAR2_405370, CPAR2_405420, CPAR2_405430, CPAR2_405440, CPAR2_405460, CPAR2_405470, CPAR2_405490, CPAR2_405500, CPAR2_405540,
CPAR2_405580, CPAR2_405600, CPAR2_405620, CPAR2_405660, CPAR2_405680, CPAR2_405690, CPAR2_405695, CPAR2_405700, CPAR2_405760, CPAR2_405770, CPAR2_405790, CPAR2_405800, CPAR2_405830, CPAR2_405850, CPAR2_405870, CPAR2_405890, CPAR2_405940, CPAR2_406050, CPAR2_406150, CPAR2_406160, CPAR2_406200, CPAR2_406250, CPAR2_406290, CPAR2_406360, CPAR2_406400,
OSC1, CPAR2_406540, CPAR2_406640, CPAR2_406680, CPAR2_406690, CPAR2_406740, CPAR2_406810, CPAR2_406900, CPAR2_406990, CPAR2_407000, CPAR2_407060, CPAR2_407100, CPAR2_407130, CPAR2_407170, CPAR2_407200, CPAR2_407230, CPAR2_407240, CPAR2_407250, CPAR2_407270, CPAR2_407280, MP65, CPAR2_407420, CPAR2_407430, CPAR2_407440, CPAR2_407470,
CPAR2_407480, CPAR2_407490, CPAR2_407520, CPAR2_407530, CPAR2_407600, CPAR2_407630, CPAR2_407830, CPAR2_407840, CPAR2_407860, CPAR2_407990, CPAR2_500010, CPAR2_500050, CPAR2_500120, CPAR2_500160, CPAR2_500240, CPAR2_500270, CPAR2_500340, CPAR2_500370, CPAR2_500410, CPAR2_500430, CPAR2_500460, CPAR2_500490, CPAR2_500500, CPAR2_500510, CPAR2_500520,
CPAR2_500640, CPAR2_500670, CPAR2_500740, CPAR2_500750, CPAR2_500790, CPAR2_500830, CPAR2_500840, CPAR2_500950, CPAR2_500970, CPAR2_500980, CPAR2_501010, CPAR2_501120, CPAR2_501210, CPAR2_501220, CPAR2_501280, CPAR2_501290, CPAR2_501350, CPAR2_501400, CPAR2_501470, CPAR2_501490, CPAR2_501520, CPAR2_501570, CPAR2_501580, CPAR2_501600, CPAR2_501730,
CPAR2_501770, CPAR2_501800, CPAR2_501810, CPAR2_501870, CPAR2_501880, CPAR2_501910, CPAR2_502020, CPAR2_502060, CPAR2_502080, CPAR2_502090, CPAR2_502100, CPAR2_502110, CHT22, CHT2, CPAR2_502170, CPAR2_502280, CPAR2_502310, CPAR2_502340, CPAR2_502380, CPAR2_502400, CPAR2_502460, CPAR2_502510, CPAR2_502550, CPAR2_502590, CPAR2_502600,
CPAR2_502640, CPAR2_502650, CPAR2_502700, CPAR2_502720, CPAR2_502730, CPAR2_502770, CPAR2_502780, CPAR2_502800, CPAR2_502820, CPAR2_502900, CPAR2_502920, CPAR2_502930, CPAR2_502940, CPAR2_503030, CPAR2_503040, CPAR2_503070, CPAR2_503100, CPAR2_503160, CPAR2_503210, CPAR2_503340, CPAR2_503380, CPAR2_503390, CPAR2_503460, CPAR2_503470, CPAR2_503480,
CPAR2_503490, CPAR2_503500, CPAR2_503590, CPAR2_503620, TOS1, CPAR2_503680, CPAR2_503700, CPAR2_503750, CPAR2_503780, CPAR2_503800, CPAR2_503870, CPAR2_503880, CPAR2_503890, CPAR2_503900, CPAR2_503920, CPAR2_503950, CPAR2_503980, CPAR2_503990, CPAR2_504010, CPAR2_504080, CPAR2_504090, CPAR2_504220, CPAR2_600030, CPAR2_600040, CPAR2_600090,
CPAR2_600160, CPAR2_600190, CPAR2_600220, CPAR2_600230, CPAR2_600280, CPAR2_600360, CPAR2_600390, CPAR2_600460, CPAR2_600530, CPAR2_600540, CPAR2_600560, CPAR2_600570, CPAR2_600610, CPAR2_600650, CPAR2_600670, CPAR2_600730, CPAR2_600750, CPAR2_600790, CPAR2_600870, CPAR2_600950, CPAR2_600970, CPAR2_600980, ARR3, CPAR2_601090, CPAR2_601150,
CPAR2_601200, CPAR2_601300, CPAR2_601410, CPAR2_601440, CPAR2_601470, CPAR2_601500, CPAR2_601560, CPAR2_601580, CPAR2_601590, CPAR2_601610, CPAR2_601640, CPAR2_601650, CPAR2_601730, CPAR2_601750, CPAR2_601760, CPAR2_601770, CPAR2_601810, CPAR2_601850, CPAR2_601900, CPAR2_601940, CPAR2_601980, CPAR2_602020, CPAR2_602070, CPAR2_602100, CPAR2_602130,
CPAR2_602140, CPAR2_602150, CPAR2_602240, CPAR2_602260, CPAR2_602350, CPAR2_602370, CPAR2_602390, CPAR2_602450, CPAR2_602500, CPAR2_602530, CPAR2_602570, CPAR2_602590, CPAR2_602600, CPAR2_602660, CPAR2_602670, CPAR2_602690, CPAR2_602710, CPAR2_602830, CPAR2_602840, CPAR2_602860, CPAR2_602870, CPAR2_602940, CPAR2_602960, MDR1B, CPAR2_603030,
CPAR2_603080, CPAR2_603100, CPAR2_603110, CPAR2_603160, CPAR2_603170, CPAR2_603180, CPAR2_603220, CPAR2_603240, CPAR2_603270, CPAR2_603300, CPAR2_603320, PGA59, CPAR2_603360, CPAR2_603420, CPAR2_603480, CPAR2_603530, CPAR2_603620, CPAR2_603640, CPAR2_603650, CPAR2_603700, FAD2, CPAR2_603740, CPAR2_603770, CPAR2_603780, CPAR2_700010,
CPAR2_700030, CPAR2_700060, CPAR2_700090, CPAR2_700140, CPAR2_700280, CPAR2_700330, CPAR2_700350, CPAR2_700390, CPAR2_700420, CPAR2_700500, CPAR2_700520, CPAR2_700530, CPAR2_700610, CPAR2_700630, CPAR2_700640, CPAR2_700700, CPAR2_700710, CPAR2_700720, CPAR2_700750, CPAR2_700760, CPAR2_700790, CPAR2_700800, CPAR2_700860, CPAR2_700920, CPAR2_700950,
CPAR2_700960, CPAR2_700970, CPAR2_701020, CPAR2_701040, CPAR2_701110, CPAR2_701150, CPAR2_701180, CPAR2_701210, CPAR2_701220, CPAR2_701230, CPAR2_701290, CPAR2_701310, CPAR2_701390, CPAR2_701420, CPAR2_701490, CPAR2_701500, CPAR2_701590, CPAR2_701630, CPAR2_701640, CPAR2_701650, CPAR2_701660, CPAR2_701750, CPAR2_701770, CPAR2_701790, CPAR2_701860,
CPAR2_701890, CPAR2_701950, CPAR2_701970, CPAR2_702020, CPAR2_702090, CPAR2_702120, CPAR2_702310, CPAR2_702330, CPAR2_702430, CPAR2_702460, CPAR2_702550, CPAR2_702650, CPAR2_702710, CPAR2_702760, CPAR2_702770, CPAR2_702780, CPAR2_702800, CPAR2_702860, CPAR2_702880, CPAR2_702900, CPAR2_702910, CPAR2_702930, CPAR2_702940, CPAR2_703120, CPAR2_703240,
CPAR2_703290, CPAR2_703320, CPAR2_703330, CPAR2_703340, CPAR2_703450, CPAR2_703560, CPAR2_703580, CPAR2_703610, CPAR2_703620, CPAR2_703630, CPAR2_703750, CPAR2_703760, CPAR2_703800, CPAR2_703920, CPAR2_703950, CPAR2_704020, CPAR2_704060, CPAR2_704070, CPAR2_704130, CPAR2_704140, CPAR2_704180, CPAR2_704260, CPAR2_704270, CPAR2_704290, HBT1,
CPAR2_704370, CPAR2_800010, CPAR2_800040, CPAR2_800050, CPAR2_800060, CPAR2_800130, CPAR2_800150, CPAR2_800170, CPAR2_800180, CPAR2_800200, GZF3, CPAR2_800230, CPAR2_800240, CPAR2_800250, CPAR2_800260, CPAR2_800290, CPAR2_800300, CPAR2_800360, CPAR2_800370, CPAR2_800440, CPAR2_800490, CPAR2_800540, CPAR2_800550, CPAR2_800560, CPAR2_800570,
CPAR2_800580, CPAR2_800630, CPAR2_800660, CPAR2_800680, CPAR2_800720, CPAR2_800760, CPAR2_800810, CPAR2_800830, CPAR2_800880, DAL81, CPAR2_800960, CPAR2_800980, CPAR2_801020, CPAR2_801070, CPAR2_801080, CPAR2_801250, CPAR2_801260, CPAR2_801280, CPAR2_801470, CPAR2_801500, CPAR2_801510, CPAR2_801550, CPAR2_801620, CPAR2_801650, CPAR2_801670,
CPAR2_801690, CPAR2_801750, CPAR2_801760, CPAR2_801790, CPAR2_801810, CPAR2_801820, CPAR2_801850, CPAR2_801880, CPAR2_801910, CPAR2_801950, CPAR2_802000, CPAR2_802070, CPAR2_802080, CPAR2_802090, CPAR2_802190, CPAR2_802210, CPAR2_802230, CPAR2_802300, CPAR2_802390, CPAR2_802410, CPAR2_802420, CPAR2_802430, CPAR2_802470, CPAR2_802480, CPAR2_802490,
CPAR2_802560, CPAR2_802580, CPAR2_802590, CPAR2_802640, CPAR2_802670, CPAR2_802710, CPAR2_802720, CPAR2_802750, CPAR2_802820, CPAR2_802950, CPAR2_802960, CPAR2_803100, CPAR2_803110, CPAR2_803160, CPAR2_803190, CPAR2_803300, CPAR2_803320, CPAR2_803330, CPAR2_803340, CPAR2_803370, CPAR2_803380, CPAR2_803390, CPAR2_803430, CPAR2_803470, CPAR2_803490,
CPAR2_803500, CPAR2_803520, CPAR2_803540, CPAR2_803700, CPAR2_803730, CPAR2_803790, CPAR2_803820, CPAR2_803830, CPAR2_803850, CPAR2_803860, CPAR2_803870, CPAR2_803900, CPAR2_803940, CPAR2_803990, CPAR2_804040, CPAR2_804050, CPAR2_804080, CPAR2_804200, CPAR2_804210, CPAR2_804220, CPAR2_804250, CPAR2_804280, CPAR2_804290, CPAR2_804350, CPAR2_804430,
CPAR2_804540, CPAR2_804640, CPAR2_804650, CPAR2_804660, PLB5, CPAR2_804710, CPAR2_804890, CPAR2_804910, CPAR2_804920, CPAR2_804990, CPAR2_805000, CPAR2_805050, CPAR2_805240, CPAR2_805270, CPAR2_805310, CPAR2_805320, CPAR2_805340, CPAR2_805350, CPAR2_805390, CPAR2_805450, CPAR2_805520, CPAR2_805640, CPAR2_805690, CPAR2_805700, CPAR2_805710,
CPAR2_805720, CPAR2_805760, CPAR2_805850, CPAR2_805890, CPAR2_805900, CPAR2_806000, CPAR2_806070, CPAR2_806110, CPAR2_806200, CPAR2_806260, CPAR2_806270, CPAR2_806280, CPAR2_806480, CPAR2_806500, CPAR2_806540, CPAR2_806580, CPAR2_806610, CPAR2_806620, CPAR2_806640, CPAR2_806660, CPAR2_806690, CPAR2_806700, CPAR2_806710, CPAR2_806740, CPAR2_806770,
CPAR2_806820, CPAR2_806840, CPAR2_806910, CPAR2_807030, CPAR2_807050, CPAR2_807070, CPAR2_807080, CPAR2_807100, CPAR2_807180, CPAR2_807190, CPAR2_807200, CPAR2_807210, CPAR2_807230, CPAR2_807240, CPAR2_807250, CPAR2_807280, CPAR2_807300, CPAR2_807310, CPAR2_807320, CPAR2_807360, CPAR2_807370, CPAR2_807440, CPAR2_807460, CPAR2_807500, CPAR2_807520,
CPAR2_807550, CPAR2_807660, CPAR2_807780, CPAR2_807790, CPAR2_807810, CPAR2_807880, CPAR2_808000, CPAR2_808010, CPAR2_808060, CPAR2_808110, CPAR2_808150, CPAR2_808160, CPAR2_808170, CPAR2_808220, CPAR2_808230, CPAR2_808300, CPAR2_808340, CPAR2_808360, CPAR2_808370, CPAR2_808380, CPAR2_808410, CPAR2_808430, CPAR2_808460, CPAR2_808470, CPAR2_808540,
CPAR2_808560, CPAR2_808570, CPAR2_808580, CPAR2_808610, CPAR2_808640, CPAR2_808650, CPAR2_808710, CPAR2_808720, CPAR2_808730, CPAR2_808750, CPAR2_808790, CPAR2_808890, PLB51, CPAR2_809020, CPAR2_809060, CPH1, CUP9, DAC1, DAG7, DBF2, FAV1, FAV2, FAV3, GAD1, GAL1,
GAL10, GAL102, GAL7, GAP2, GAT1, GRP2, HAM1, HGC1, HGT10, HIP1, HSX11, ILS1, KAR2, LAG1, LIP1, LIP2, LPG20, MIP1, MIS12, MLT1, MRR1, NAG4, NTC1, OYE32, PDR16,
PGA6, PGA62, PHO15, PLB3, PMA1, PTR2, RBT1, ROD1, RPA190, RPO41, RTA3, SAP7, SAPP1, SAPP2, SCH9, SCR2, SLS1, THR1, TRP5, VID27, tA(UGC)1, tL(AAG)1
